Caption: Substituting SNORD115 with an oligonucleotide. A: Secondary structure of the serotonin receptor 2C pre-mRNA that encompasses exon Vb between the proximal (PS) and distal (DS) splice sites (yellow). Intron V is shown in small letters. In this structure, the distal splice site is blocked and the proximal site used. Binding of SNORD115 to the boxed site likely causes a structural change, similar to binding of pyrvinium pamoate [], which activates the distal site. Editing of up to four adenosines (red boxes) to guanosines similarly activates the distal splice site by weakening the RNA stem. Oligo#5 complementary to the green region strongly activates the distal site []. B: Gene structure of the 5HT2C. Exons are shown as boxes and the alternative splice patterns indicated by dashed lines. The region in (A) is indicated by a yellow box and the location of oligo#5 is shown. The start codon in exon III is indicated by a round arrow. Skipping of exon Vb results in an early stop codon (open square arrow), whereas its inclusion results in a later stop codon (black square arrow). C: RNA isoforms generated by the processing events. Exon Vb skipping generates RNA1 and its inclusion generates RNA2. Due to editing combinations, RNA2 represents 32 RNA isoforms. SNORD115 and oligo#5 promote the inclusion of the non-edited exon Vb. D: Protein isoforms generated by the processing events. RNA2 encodes 24 isoforms, one non-edited isoform 5HT2C_FL_INI with the amino acids INI in the second intracellular loop and 23 isoforms (5HT2C_FL_ed) that are edited. Circles in the second intracellular loop of the serotonin receptor 2C indicated non-edited amino acids and stars depict the editing events. E: Effect of the isoform ratios in on signaling POMC-neurons. Left: 5HT2C_tr is present in intracellular membranes (ER/golgi) and sequesters the full-length receptor, stopping its signaling at the plasma membrane (PM). The lack to signaling does no inhibit food intake, such generating an orexic response. Right: A relative decrease of 5HT2C_tr caused by SNORD115 or oligo#5 leads to an increased occupation the full-length receptors at the plasma membrane surface and its signaling via the phospho lipase C (PLC) pathway. PLC activation induces c-fos, which activates POMC transcription. The resulting POMC peptide is processed into alpha Melanocyte-stimulating hormone (αMSH), which activates Melanocortin 4 receptors (MCR4) receptors in the paraventricular nucleus, which results in an anorexic behavior response.
Paper: C/D-box snoRNAs form methylating and non-methylating ribonucleoprotein complexes: Old dogs show new tricks. Marina Falaleeva, et al. Bioessays. ;39(6):10.1002/bies.201600264. PMC5586538, F3
Pathway figure: Substituting SNORD115 with an oligonucleotide
